Curated chemical-gene interactions, Comparative Toxicogenomics Database
Organism: Sus scrofa

Interactions in context:
- Quercetin inhibits the reaction [SLC22A2 protein results in increased uptake of the compound] (PMID 19605544)
- Rutin inhibits the reaction [SLC22A2 protein results in increased uptake of the compound] (PMID 19605544)
- SLC22A2 protein results in increased uptake of the compound (PMID 19605544)

Compound: Tetraethylammonium (MeSH D019789)
